Reaction: 2 4-Isopropylphenoxy radical + 2 H2O = 2 4-Isopropylphenol + H2O2
Not balanced or not checked.

The same reaction in each source database:
- SABIO-RK: H2O2 + 2 4-Isopropylphenol = 2 H2O + 2 4-Isopropylphenoxy radical

Names: peroxidase
EC numbers: 1.11.1.7 (peroxidase)
Source identifiers: SABIO-RK 11436
MetaNetX MNXR194715
